EC 2.1.1.n11: methylphosphotriester-DNA--[protein]-cysteine S-methyltransferase

Class: Transferases (EC 2.-.-.-) > Transferring one-carbon groups (EC 2.1.-.-) > Methyltransferases (EC 2.1.1.-)
Reaction catalysed:
- (2'-deoxyribonucleoside 5'-methylphosphotriester)-DNA + L-cysteinyl-[protein] = 2'-deoxyribonucleotide-DNA + S-methyl-L-cysteinyl-[protein] + H(+)
Rhea reactions: (2'-deoxyribonucleoside 5'-methylphosphotriester)-DNA + L-cysteinyl-[protein] = 2'-deoxyribonucleotide-DNA + S-methyl-L-cysteinyl-[protein] + H(+) (RHEA:56324)
Comments:
- This protein is involved in the repair of Sp diastereomers of DNA methylphosphotriester lesions.
- This enzyme catalyzes only one turnover and therefore is not strictly catalytic.
- The enzyme from the bacterium Escherichia coli also has the activity of EC 2.1.1.63 while the enzyme from Bacillus subtilis does not.
Cofactors recorded on its proteins: Zn(2+) (4)

Swiss-Prot proteins (4 in 4 organisms):
- Bacillus subtilis (strain 168): adaA (P19219)
- Escherichia coli (strain K12): ada (P06134)
- Mycobacterium tuberculosis (strain ATCC 25618 / H37Rv): alkA (P9WJW3)
- Mycobacterium tuberculosis (strain CDC 1551 / Oshkosh): alkA (P9WJW2)
